RPS27AP11 (Homo sapiens): relations recorded in Comparative Toxicogenomics Database

RPS27AP11 is affected by chloropicrin [PMID 26352163].